# Natamycin Drug Metabolism (SMP0130945, PW132613)

Organism: Homo sapiens
Category: Metabolite Pathway / Metabolic

## Summary
Natamycin is a drug that is not metabolized by the human body as determined by current research and biotransformer analysis. Natamycin passes through the liver and is then excreted from the body mainly through the kidney.

## Proteins
Solute carrier organic anion transporter family member 1B1 (SLCO1B1, Q9Y6L6)

## Compounds and other labels in the diagram
Liver; Natamycin

## References
PMID 29126136, PMID 10358072, PMID 10601278, PMID 10644574